Pathway: lipoprotein biosynthesis (signal peptide cleavage)
Organism: Syntrophus aciditrophicus (strain SB)

Class: Protein modification

Member: Lipoprotein signal peptidase, gene lspA (SYNAS_14970), UniProt Q2LTG5, EC 3.4.23.36
  Release of signal peptides from bacterial membrane prolipoproteins. Hydrolyzes -Xaa-Yaa-Zaa-|-(S,diacylglyceryl)Cys-, in which Xaa is hydrophobic (preferably Leu), and Yaa (Ala or Ser) and Zaa (Gly or Ala) have small, neutral side chains.
  Location: Cell inner membrane; Multi-pass membrane protein
  Function: This protein specifically catalyzes the removal of signal peptides from prolipoproteins.
  Evidence for the pathway: by sequence model
